# 5-Nitroanthranilate
KEGG compound C19788
Also called: 2-Amino-5-nitrobenzoate

## Properties
  Formula: C7H6N2O4
  Exact mass: 182.0328
  Mol weight: 182.13

## Reactions
  5-Nitroanthranilate + H2O <=> 5-Nitrosalicylate + Ammonia (R09661, EC 3.5.99.8)

## Cross-references
  CAS: 616-79-5
  PubChem: 135626255
  KNApSAcK: C00042156
  PDB-CCD: 6R6[PDBj]
